Lipoyl-Protein-N6-lipoyllysine (cpd27418) in ModelSEED biochemistry

formula C14H25N2O2R2S2, charge 1; SMILES *[NH2+][C@@H](CCCCNC(=O)CCCC[C@H]1CCSS1)C(*)=O

Synonyms: a [lipoyl-carrier protein]-N6-[(R)-lipoyl]-L-lysine; a lipoylated protein lipoyl-domain; an [enzyme] N6-(lipoyl)lysine; an enzyme N6-(lipoyl)lysine; lipoyl-domain; protein N6-(lipoyl)lysine

MetaCyc Lipoyl-Protein-N6-lipoyllysine

Formed in:
- NAD + Dihydro-Lipoyl-Proteins <=> NADH + H+ + Lipoyl-Protein-N6-lipoyllysine (rxn17269, EC 1.8.1.4)
- Lipoyl-Protein + PROTEIN-LIPOYLLYSINE <=> Gcv-H + Lipoyl-Protein-N6-lipoyllysine (rxn23331)
- Lipoyl-AMP + Lipoyl-Protein <=> AMP + Lipoyl-Protein-N6-lipoyllysine (rxn25056, EC 2.7.7.63)
- 2 S-Adenosyl-L-methionine + 2 H2S + Octanoylated-domains <=> 2 L-Methionine + 2 H+ + 2 5'-Deoxyadenosine + Lipoyl-Protein-N6-lipoyllysine (rxn26483, EC 2.8.1.8)
- ATP + (R)-Lipoic acid + BCCP-monomers <=> PPi + AMP + H+ + Lipoyl-Protein-N6-lipoyllysine (rxn41348, EC 6.3.1.20)
- Lipoyl-AMP + BCCP-monomers <=> AMP + 2 H+ + Lipoyl-Protein-N6-lipoyllysine (rxn41745)
- BCCP-monomers + PROTEIN-LIPOYLLYSINE <=> Gcv-H + Lipoyl-Protein-N6-lipoyllysine (rxn41928, EC 2.3.1.200)
- Dihydro-Lipoyl-Proteins + a [2-Cys peroxiredoxin] with a disulfide bond <=> Lipoyl-Protein-N6-lipoyllysine + a [2-Cys peroxiredoxin] with reduced L-cysteine residues (rxn57652)
- Alkyl-Hydro-Peroxides + Dihydro-Lipoyl-Proteins <=> H2O + Alcohols + Lipoyl-Protein-N6-lipoyllysine (rxn58505)
Consumed in:
- H2O + Lipoyl-Protein-N6-lipoyllysine <=> (R)-Lipoic acid + Lipoyl-Protein (rxn23330, EC 3.5.1.-)
- H2O + Lipoyl-Protein-N6-lipoyllysine <=> (R)-Lipoic acid + BCCP-monomers (rxn44280)
- NAD + H+ + Lipoyl-Protein-N6-lipoyllysine <=> BCCP-monomers + O-lipoyl-ADP-ribose nicotinamide (rxn57868)